A mathematical model (Mesocricetus auratus; Drosophila melanogaster)

Compartments: cytoplasm (size 1e-15) GO:0005737

Species
- EmptySet: initial 0; fixed
- mRNA: symbol M; initial 1e-15; CHEBI:33699; KEGG C00046
- protein: symbol P; initial 1e-15; KEGG C00017; CHEBI:16541

Reactions
1. mRNA production: EmptySet => mRNA
   modifier: protein
   rate = compartment_0000004 * rM / (1 + (P / k)^n)
   with rM = 1, k = 1, n = 2
   GO:0009299
2. protein production: EmptySet => protein
   modifier: mRNA
   rate = compartment_0000004 * rP * delay(M, parameter_0000009)^m
   with rP = 1, m = 3, parameter_0000009 (tau) = 4
   GO:0006412
3. messenger degradation: mRNA => EmptySet
   rate = compartment_0000004 * qM * M
   with qM = 0.21
   GO:0006402
4. protein degradation: protein => EmptySet
   rate = compartment_0000004 * qP * P
   with qP = 0.21
   GO:0030163

This is Scheper1999_CircClock (BioModels BIOMD0000000024).

Organism: Mesocricetus auratus; Drosophila melanogaster
Publication: PMID 9870936
Annotated as: KEGG dme04711, GO:0042752